pyrimidine-nucleoside phosphorylase
Rhea reaction RHEA:22824

Enzyme classification: EC 2.4.2.2, pyrimidine-nucleoside phosphorylase
Equation: 2'-deoxyuridine + phosphate = 2-deoxy-alpha-D-ribose 1-phosphate + uracil
Left side:
- 2'-deoxyuridine: CHEBI:16450; formula C9H12N2O5, charge 0; SMILES O=c1ccn([C@H]2C[C@H](O)[C@@H](CO)O2)c(=O)[nH]1
- phosphate [hydrogenphosphate]: CHEBI:43474; formula HO4P, charge -2; SMILES O=P([O-])([O-])O
Right side:
- 2-deoxy-alpha-D-ribose 1-phosphate [2-deoxy-α-D-ribose 1-phosphate(2−)]: CHEBI:57259; formula C5H9O7P, charge -2; SMILES O=P([O-])([O-])O[C@@H]1C[C@H](O)[C@@H](CO)O1
- uracil: CHEBI:17568; formula C4H4N2O2, charge 0; SMILES O=c1cc[nH]c(=O)[nH]1
Reaction SMILES (left to right): O=C1C=CN([C@H]2C[C@H](O)[C@@H](CO)O2)C(=O)N1.O=P([O-])([O-])O>>O=P([O-])([O-])O[C@@H]1C[C@H](O)[C@@H](CO)O1.O=C1C=CNC(=O)N1
Status: approved, chemically balanced.
Gene Ontology function: GO:0047847 deoxyuridine phosphorylase activity
Cross-references: KEGG R02484; EcoCyc URA-PHOSPH-RXN; MetaCyc URA-PHOSPH-RXN

Enzymes curated in Swiss-Prot (19 proteins, 17 organisms):
- Caenorhabditis elegans: upp-1, Uridine and thymidine phosphorylase (Q23588; experimental; PMID:19645718)
- Geobacillus stearothermophilus (Bacillus stearothermophilus): pdp, Pyrimidine-nucleoside phosphorylase (P77836; experimental; PMID:8782414)
- Homo sapiens (Human): UPP2, Uridine phosphorylase 2 (O95045; physiological direction left-to-right; experimental; PMID:12849978); UPP1, Uridine phosphorylase 1 (Q16831; physiological direction left-to-right; curator inference; PMID:13737038)
- Bacillus subtilis (strain 168): pdp, Pyrimidine-nucleoside phosphorylase (P39142; by similarity)
- Mus musculus (Mouse): Upp1, Uridine phosphorylase 1 (P52624; physiological direction left-to-right; curator inference; PMID:7744869); Upp2, Uridine phosphorylase 2 (Q8CGR7; physiological direction left-to-right; by similarity)
- Staphylococcus aureus (strain COL): pdp, Pyrimidine-nucleoside phosphorylase (Q5HE64; by similarity)
- Staphylococcus aureus (strain MRSA252): pdp, Pyrimidine-nucleoside phosphorylase (Q6GET9; by similarity)
- Staphylococcus aureus (strain MSSA476): pdp, Pyrimidine-nucleoside phosphorylase (Q6G7H4; by similarity)
- Staphylococcus aureus (strain MW2): pdp, Pyrimidine-nucleoside phosphorylase (Q8NVF6; by similarity)
- Staphylococcus aureus (strain Mu50 / ATCC 700699): pdp, Pyrimidine-nucleoside phosphorylase (Q99SC3; by similarity)
- Staphylococcus aureus (strain N315): pdp, Pyrimidine-nucleoside phosphorylase (Q7A4D0; by similarity)
- Staphylococcus aureus (strain NCTC 8325 / PS 47): pdp, Pyrimidine-nucleoside phosphorylase (Q2FWC1; by similarity)
- Staphylococcus aureus (strain USA300): pdp, Pyrimidine-nucleoside phosphorylase (Q2FEZ3; by similarity)
- Staphylococcus aureus (strain bovine RF122 / ET3-1): pdp, Pyrimidine-nucleoside phosphorylase (Q2YUL7; by similarity)
- Staphylococcus epidermidis (strain ATCC 12228 / FDA PCI 1200): pdp, Pyrimidine-nucleoside phosphorylase (Q8CNH8; by similarity)
- Staphylococcus epidermidis (strain ATCC 35984 / DSM 28319 / BCRC 17069 / CCUG 31568 / BM 3577 / RP62A): pdp, Pyrimidine-nucleoside phosphorylase (Q5HM85; by similarity)
- Staphylococcus haemolyticus (strain JCSC1435): pdp, Pyrimidine-nucleoside phosphorylase (Q4L818; by similarity)

Literature: PMID:8987664, PMID:4978445, PMID:9817849, PMID:8782414
